ER stress can be triggered by alcohol, bile acids, pancreatic toxins, and increased protein synthesis
A narrative review of acute pancreatitis and its diagnosis, pathogenetic mechanism, and management. Zhi Zheng, et al. Ann Transl Med. 2021 Jan;9(1):69. PMC7859757, F4

(a) ER stress can be triggered by alcohol, bile acids, pancreatic toxins, and increased protein synthesis. UPR is caused by an increase of misfolded or unfolded proteins in the ER. (b) ATF6 is transferred to the Golgi apparatus and is cleaved by S1P and S2P. The N-terminal transcription activation domain is released and transferred to the nucleus as a transcription factor to promote transcription of the target gene. (c) PERK-mediated phosphorylation of eIF2α shuts off mRNA translation, decreasing the protein folding load and preventing misfolded proteins from being accumulated. ATF4 upregulation can result in CHOP expression, inducing cell apoptosis. (d) When the IRE1 signaling pathway is activated, IRE1 excises a 26 nucleotide intron to form the XBP1s. The protein encoded by the XBP1 is rapidly degraded (ERAD), relieving ER stress. ER, endoplasmic reticulum; UPR, unfolded protein response; ATF, activating transcription factor; PERK, PRK-like ER kinase.

Candidate Homo sapiens genes, from OCR of the figure and alias matching: XBP1, ATF6, EIF2A, ATF4
